MNXR187605: reaction in the MetaNetX namespace

Reaction: 4-hydroxy-4-(4-hydroxy-3-methoxyphenyl)-tetrahydrofuro[3,4-c]furan-1-one (MNXM818888) = 4-(4-hydroxy-3-methoxybenzoyl)-3-(hydroxymethyl)oxolan-2-one (MNXM818889)
Mass and charge balanced.

The same reaction in each source database:
- MetaCyc RXN-19412: 4-hydroxy-4-(4-hydroxy-3-methoxyphenyl)-tetrahydrofuro[3,4-c]furan-1-one <=> 4-(4-hydroxy-3-methoxybenzoyl)-3-(hydroxymethyl)oxolan-2-one
- ModelSEED rxn47734: 4-hydroxy-4-(4-hydroxy-3-methoxyphenyl)-tetrahydrofuro[3,4-c]furan-1-one = 4-(4-hydroxy-3-methoxybenzoyl)-3-(hydroxymethyl)oxolan-2-one
